Candidate Homo sapiens genes, from OCR of the figure and alias matching: UTS2R, SLC14A2, LZTR1, KRAS, CD81, SCARB1

Caption: Hepatitis C virus life cycle. Hepatitis C virus enters cells by stepwise binding through host receptors low-density lipoprotein receptor (LDLR), glycosaminoglycans (GAGs), scavenger receptor class B member 1 (SRB1), CD81, and the tight junction proteins claudin 1 and occludin. Interaction between CD81 and claudin 1 facilitates viral uptake by clathrin-mediated endocytosis. Endosomal low pH triggers membrane fusion and release of genome into the cytoplasm. The positive-sense (+), single-stranded RNA is translated by an internal ribosome entry site (IRES) element at its 5' untranslated region (UTR) into a single polypeptide, which is then cleaved into the core, E1, E2, p7, NS2, NS3, NS4A, NS4B, NS5A, and NS5B by host signal peptidase (purple scissor) and signal peptide peptidase (pink scissor) and viral autoprotease (NS2-3) (fluorescent green scissor) and serine protease (NS3-NS4A) (dark green scissor). Replication is catalyzed by the RNA-dependent RNA polymerase NS5B, assisted by the helicase activity of NS3, via a negative-sense (−) intermediate RNA (red arrows). Replication takes place in the membranous web, which consists of single, double and multiple membrane vesicles. Formation of the membranous web is induced by NS4B and NS5A. Assembly of virion is initiated on core-coated lipid droplets (LD) followed by budding into the endoplasmic reticulum (ER), where it is coated by the ER-resident envelope proteins E1 and E2. Egress follows the secretory pathway to release the virion to extracellular space. The viroporin, p7, forms ion channels to equilibrate pH gradients during trafficking through the secretory pathway to protect the virion.
Paper: Unfolded protein response in hepatitis C virus infection. Shiu-Wan Chan. Front Microbiol. 2014;5:233. PMC4033015, F1
Pathway figure: Hepatitis C virus life cycle
